Alkanate (cpd12094) in ModelSEED biochemistry

formula CHO2R, charge 0, mass 45.0; SMILES *C(=O)O

Synonyms: Alkane acid; Fatty acid anion

KEGG C02403

Formed in:
- Acetate + H+ + Acyl-CoA <=> Acetyl-CoA + Alkanate (rxn05833, EC 2.8.3.8)
- H2O + Plasmenylcholine <=> 1-Alkenylglycerophosphocholine + Alkanate (rxn06312, EC 3.1.1.4)